C1a-C1b:*-S1a:C5a-C5a
KEGG reaction class RC00214 (atom-type changes at the reaction centre, the different atoms and the matched atoms)

Substrate-product pairs:
- Pyruvate / Mercaptopyruvate

Reactions:
- Mercaptopyruvate + Thioredoxin <=> Hydrogen sulfide + Pyruvate + Thioredoxin disulfide (R03105)
- Mercaptopyruvate + [Protein]-L-cysteine <=> Pyruvate + [Protein]-S-sulfanyl-L-cysteine (R12689)

Pathways:
- Cysteine and methionine metabolism (rn00270)
- Metabolic pathways (rn01100)

Orthologs:
- thiosulfate/3-mercaptopyruvate sulfurtransferase [EC:2.8.1.1 2.8.1.2] (K01011)
